Pathway figure: Molecular basis and therapeutic targets in prostate cancer: A comprehensive review
Paper: Molecular basis and therapeutic targets in prostate cancer: A comprehensive review. Florentina Claudia Militaru, et al. Biomol Biomed. 2023 Oct 1;23(5):760-771. PMC10494850, F2

Caption: PI3K pathway in tumorigenesis [, ]. PTEN: Phosphatase and tensin homolog; PI3K: Phosphatidylinositol 3-kinase; mTOR: Mechanistic target of rapamycin; PIP3: Phosphatidylinositol-3,4,5-triphosphate.
